Automatic matches of the figure's words to Homo sapiens gene names (unchecked): RBL2, CTSW, CLEC3B, CDK4, ADAM7, CDK1, CCND2, TNF, MAPK3, FOS, JUNB, NTS, IGF2, INSR, JUND, JUN, GRB2, IRS1, EREG, EGFR, KRAS, SHC1, HRAS

Caption: The interaction network of differentially expressed miRNAs (DERs) and genes. The red diamond represents DERs in colorectal cancer (CRC) patients. The yellow circle represents the DER-target gene. The pink circle represents the gene that interacts with the target gene. The blue rectangle represents the annotated pathway of the target gene.
Paper: Post-Transcriptional Dysregulation of microRNA and Alternative Polyadenylation in Colorectal Cancer. Zhanrui Mao, et al. Front Genet. 2020;11:64. PMC7047281, F3
Pathway figure: Interaction network of differentially expressed miRNAs (DERs) and genes
